Reaction: N,N-Dihydroxy-L-valine <=> (E)-2-Methylpropanal oxime + CO2 + H2O
KEGG reaction R10033

[Equation]
N,N-Dihydroxy-L-valine <=> (E)-2-Methylpropanal oxime + CO2 + H2O

[Compounds]
  H2O (C00001, H2O)
  CO2 (C00011, CO2)
  (E)-2-Methylpropanal oxime (C03219, C4H9NO)
  N,N-Dihydroxy-L-valine (C20314, C5H11NO4)

[Substrate-product pairs]
  (E)-2-Methylpropanal oxime / N,N-Dihydroxy-L-valine (RC03009)

[Pathways]
  Cyanoamino acid metabolism (map00460)
  Metabolic pathways (map01100)
  Biosynthesis of secondary metabolites (map01110)

[Enzymes]
  valine N-monooxygenase (EC 1.14.14.38)
  isoleucine N-monooxygenase (EC 1.14.14.39)

[Orthologs]
  valine N-monooxygenase (CYP79D1_2, K13401)
  isoleucine N-monooxygenase (CYP79D3_4, K14984)

[Comment]
  the last step of three-step reaction (see R08663, R10031+R10032+R10033)

[Cross-references]
  RHEA: 30502
